Candidate Homo sapiens genes, from OCR of the figure and alias matching: PSD, GAPDH, TKT, PURA, HPT

Caption: The recognition of the intracellular environment-associated cues by BvrS induces its autophosphorylation and consequently BvrR phosphorylation. As a result, BvrR-P increases its affinity for nucleotide regions similar to the consensus sequence, including its operon and regions encoding crossroad enzymes crucial for metabolic pathways required for intracellular trafficking. Genes according to the number of binding sites to BvrR-P found by ChIP-Seq are shown. Gene names with one binding site are in black, two binding sites: blue, three binding sites: green, four binding sites: orange, and five binding sites: red. Blue arrows indicate part of the energy metabolism, mainly the pentose phosphate cycle, erythritol metabolism, and Entner–Doudoroff pathway. The connection between the TCA cycle and nitrogen metabolism is represented with pink arrows. Light blue arrows represent VjbR targets. The green plus sign indicates positive regulation exerted by BvrR/BvrS. Pointed arrows indicate pathways partially represented.
Paper: The regulon of Brucella abortus two-component system BvrR/BvrS reveals the coordination of metabolic pathways required for intracellular life. Olga Rivas-Solano, et al. PLoS One. 2022;17(9):e0274397. PMC9491525, F6
Pathway figure: Putative BvrR/BvrS TCS regulon in B. abortus upon entry into the host cell
